Organism: Homo sapiens
Source: DIANA-TarBase

Experimentally supported targets (60):
- ACTR1B (actin related protein 1B)
- AMMECR1L (AMMECR1 like)
- AOX1 (aldehyde oxidase 1)
- AP1G1 (adaptor related protein complex 1 subunit gamma 1)
- ARL6IP1 (ARL6 interacting reticulophagy regulator 1)
- ATF7IP (activating transcription factor 7 interacting protein)
- BAZ2A (bromodomain adjacent to zinc finger domain 2A)
- BMP2K (BMP2 inducible kinase)
- BRWD1 (bromodomain and WD repeat domain containing 1)
- CAV2 (caveolin 2)
- CDC50A (cell division cycle 50 P4-ATPase accessory subunit A)
- CDK17 (cyclin dependent kinase 17)
- CITED2 (Cbp/p300 interacting transactivator with ED-rich tail 2)
- EGR1 (early growth response 1)
- EMP1 (epithelial membrane protein 1)
- ERGIC3 (ERGIC and golgi 3)
- ERLEC1 (endoplasmic reticulum lectin 1)
- F3 (coagulation factor III, tissue factor)
- FBN1 (fibrillin 1)
- FST (follistatin)
- G3BP1 (G3BP stress granule assembly factor 1)
- GLOD4 (glyoxalase domain containing 4)
- H2AZ2 (H2A.Z variant histone 2)
- HAS3 (hyaluronan synthase 3)
- HDGF (heparin binding growth factor)
- HEG1 (heart development protein with EGF like domains 1)
- HNRNPF (heterogeneous nuclear ribonucleoprotein F)
- HSPD1 (heat shock protein family D (Hsp60) member 1)
- IBTK (inhibitor of Bruton tyrosine kinase)
- IFI16 (interferon gamma inducible protein 16)
- KCMF1 (potassium channel modulatory factor 1)
- KMT2A (lysine methyltransferase 2A)
- LMNB1 (lamin B1)
- MED17 (mediator complex subunit 17)
- MID1 (midline 1)
- MTHFD2 (methylenetetrahydrofolate dehydrogenase (NADP+ dependent) 2, methenyltetrahydrofolate cyclohydrolase)
- MYO10 (myosin X)
- MYO9A (myosin IXA)
- NACC2 (NACC family member 2)
- NDUFS8 (NADH:ubiquinone oxidoreductase core subunit S8)
- NFE2L2 (NFE2 like bZIP transcription factor 2)
- PLK2 (polo like kinase 2)
- PMAIP1 (phorbol-12-myristate-13-acetate-induced protein 1)
- PRPF40A (pre-mRNA processing factor 40A)
- PSMB9 (proteasome 20S subunit beta 9)
- PTBP3 (polypyrimidine tract binding protein 3)
- RAD23B (RAD23 nucleotide excision repair protein B)
- SDC4 (syndecan 4)
- SEC13 (SEC13 homolog, nuclear pore and COPII component)
- SEC24A (SEC24 homolog A, COPII component)
- SLC25A3 (solute carrier family 25 member 3)
- STK4 (serine/threonine kinase 4)
- STMN1 (stathmin 1)
- TRIM25 (tripartite motif containing 25)
- TRRAP (transformation/transcription domain associated protein)
- TXNIP (thioredoxin interacting protein)
- UBTD1 (ubiquitin domain containing 1)
- UTP20 (UTP20 small subunit processome component)
- VEZF1 (vascular endothelial zinc finger 1)
- XRN2 (5'-3' exoribonuclease 2)

microRNA: hsa-miR-936
